N-glycan degradation in Homo sapiens (Human)

Class: Glycan metabolism

Member: Di-N-acetylchitobiase, gene CTBS, UniProt Q01459, EC 3.2.1.-
  N,N'-diacetylchitobiose + H2O => 2 N-acetyl-D-glucosamine [RHEA:30671] PMID:1527079
  alpha-di-N-acetylchitobiose + H2O => N-acetyl-beta-D-glucosamine + N-acetyl-alpha-D-glucosamine [RHEA:85211] PMID:16794344
  alpha-tri-N-acetylchitotriose + H2O => beta-di-N-acetylchitobiose + N-acetyl-alpha-D-glucosamine [RHEA:85207] PMID:16794344
  alpha-tetra-N-acetylchitotetraose + H2O => beta-tri-N-acetylchitotriose + N-acetyl-alpha-D-glucosamine [RHEA:85203] PMID:16794344
  alpha-penta-N-acetylchitopentaose + H2O => beta-tetra-N-acetylchitotetraose + N-acetyl-alpha-D-glucosamine [RHEA:85199] PMID:16794344
  alpha-hexa-N-acetylchitohexaose + H2O => beta-penta-N-acetylchitopentaose + N-acetyl-alpha-D-glucosamine [RHEA:85195] PMID:16794344
  alpha-D-Man-(1->3)-[alpha-D-Man-(1->6)]-beta-D-Man-(1->4)-beta-D-GlcNAc-(1->4)-D-GlcNAc + H2O => alpha-D-Man-(1->3)-[alpha-D-Man-(1->6)]-beta-D-Man-(1->4)-D-GlcNAc + N-acetyl-D-glucosamine [RHEA:84983] PMID:16115860
  Location: Lysosome
  Function: Reducing-end exoglycosidase involved in glycan degradation (PubMed:1527079, PubMed:16115860). Hydrolyzes N,N'-diacetylchitobiose (GlnNAc2) and higher chitin-oligosaccharides (GlcNAc(n)) to monomeric GlcNAc acting on reducing-end residues (PubMed:1527079, PubMed:16115860, PubMed:16794344). During N-linked glycoprotein degradation, it cleaves single GlcNAc molecules uniquely from the reducing end of N,N'-diacetylchitobiose units linking oligosaccharides to proteins, and therefore it functions after cleavage of the Asn-GlcNAc bond and asparagine removal by glycosylasparaginase (By similarity).
  Evidence for the pathway: experimental (PMID:16115860)
Member: Beta-mannosidase, gene MANBA, UniProt O00462, EC 3.2.1.25
  Hydrolysis of terminal, non-reducing beta-D-mannose residues in beta-D-mannosides. PMID:12890191, PMID:16904924, PMID:18565776, PMID:30552791
  Location: Lysosome
  Evidence for the pathway: experimental (PMID:12890191, PMID:30552791)
Member: Mannosyl-oligosaccharide glucosidase, gene MOGS, UniProt Q13724, EC 3.2.1.106
  N(4)-(alpha-D-Glc-(1->2)-alpha-D-Glc-(1->3)-alpha-D-Glc-(1->3)-alpha-D-Man-(1->2)-alpha-D-Man-(1->2)-alpha-D-Man-(1->3)-[alpha-D-Man-(1->2)-alpha-D-Man-(1->3)-[alpha-D-Man-(1->2)-alpha-D-Man-(1->6)]-alpha-D-Man-(1->6)]-beta-D-Man-(1->4)-beta-D-GlcNAc-(1->4)-beta-D-GlcNAc)-L-asparaginyl-[protein] + H2O => N(4)-(alpha-D-Glc-(1->3)-alpha-D-Glc-(1->3)-alpha-D-Man-(1->2)-alpha-D-Man-(1->2)-alpha-D-Man-(1->3)-[alpha-D-Man-(1->2)-alpha-D-Man-(1->3)-[alpha-D-Man-(1->2)-alpha-D-Man-(1->6)]-alpha-D-Man-(1->6)]-beta-D-Man-(1->4)-beta-D-GlcNAc-(1->4)-beta-D-GlcNAc)-L-asparaginyl-[protein] + beta-D-glucose [RHEA:55988] PMID:7635146
  Regulation: Inhibited by 1-deoxynojirimycin (40% inhibition) and N,N-dimethyl-deoxynojirimycin (85% inhibition).
  Location: Endoplasmic reticulum membrane; Single-pass type II membrane protein
  Function: In the context of N-glycan degradation, cleaves the distal alpha 1,2-linked glucose residue from the Glc(3)Man(9)GlcNAc(2) oligosaccharide precursor in a highly specific manner.
  Evidence for the pathway: experimental (PMID:7635146)
